MNXR131562: reaction in the MetaNetX namespace

Reaction: NADP(+) + 17alpha-estradiol 3-O-(beta-D-glucuronate) = Estrone glucuronide + NADPH
Not balanced or not checked.
EC numbers: 1.1.1

The same reaction in each source database:
- SABIO-RK 12882: NADP+ + Estradiol-17alpha 3-D-glucuronoside = H+ + NADPH + Estrone glucuronide
